Automatic matches of the figure's words to Homo sapiens gene names (unchecked): SLC2A1, GRIN1, CALM3, PDE4B, PDE4C, GRIN2D, GRIN2B, GRIN2A, CALM1, PDE4D, SOD1, CALM2, SOD2, PDE4A, GRIN2C, ARHGEF12, NONO, GRIN3B, SOD3, GRIN3A, NOS1

Caption: Glutamate-mediated effects on the cGMP-NO system leading to monoamine release that in turn can be targeted by pharmacological means, eg. PDE5 and NOS inhibitors, as well as known antidepressants. However this pathway can also lead to oxidative stress if excessive glutamate-mediated NO synthesis combines with O2- from aerobic metabolism. Also depicted is the effect of inflammatory mediators that promote iNOS-mediated NO synthesis thereby promoting the formation of cell-damaging reactive oxygen and nitrogen species. These pro-oxidative mechanisms can be abrogated by endogenous antioxidant systems such as superoxide dismutase (SOD) and glutathione that act as a sink to quench excessive NO and/or O2-. Abbreviations: calmodulin (Calm); cyclic guanosine monophosphate (cGMP); endoplasmic reticulum (ER); glutamate (Glu); glutathione peroxidase (glut peroxidase); guanosine triphosphate (GTP); inducible nitric oxide synthase (iNOS); l-arginine (L-arg); neuronal nitric oxide synthase (nNOS); nitric oxide (NO); NMDA receptor (NMDAR); phosphodiesterase (PDE); superoxide dismutase (SOD); superoxide (O2-); hydrogen peroxide (H2O2).
Paper: A Review of Biomarkers in Mood and Psychotic Disorders: A Dissection of Clinical vs. Preclinical Correlates. Sarel J. Brand, et al. Curr Neuropharmacol. 2015 May;13(3):324-368. PMC4812797, F1
Pathway figure: Glutamate-mediated effects on the cGMP-NO system leading to monoamine release that in turn can be targeted by pharmacological means, eg
